Complex: Rab1-GTP-GM130-GRASP65 complex
Species: Rattus norvegicus
Database: CORUM
Description: The authors demonstrate that the cis-Golgi tethering protein GM130 forms a novel Rab1 effector complex that interacts with activated Rab1-GTP in a p115-independent manner and is required for coat protein II vesicle targeting/fusion with the cis-Golgi.
Functions: ER to Golgi vesicle-mediated transport; membrane budding; vesicle organization; vesicle fusion; Golgi apparatus
Purification: pull down;  coimmunoprecipitation
Reference: PMID 11285137

Subunits (3):
- Golga2 (golgin A2): Golgin subfamily A member 2
- Gorasp1 (golgi reassembly stacking protein 1): Golgi reassembly-stacking protein 1
- Rab1a (RAB1A, member RAS oncogene family): Ras-related protein Rab-1A
